Drug group: Menadione
KEGG drug group DG00166

[Class]
Blood modifier agent
DG02016  Hemostatics
DG02014  Blood coagulation accelerant
DG01603  Vitamin K

[Members]
D02335  Menadione (USP)
D08177  Menadione sodium bisulfite (INN)

[Comment]
ATC code: B02BA02
